Fatty acid synthase subunit alpha (FAS2, YPL231W, UniProt P19097); also called Acyl carrier, 3-oxoacyl-[acyl-carrier-protein] reductase, Beta-ketoacyl reductase, 3-oxoacyl-[acyl-carrier-protein] synthase, Beta-ketoacyl synthase

Organism: Saccharomyces cerevisiae S288C
EC: 2.3.1.86, 1.1.1.100, 2.3.1.41
General function: Involved in magnesium ion binding
Specific function: Fatty acid synthetase catalyzes the formation of long- chain fatty acids from acetyl-CoA, malonyl-CoA and NADPH. The alpha subunit contains domains for:acyl carrier protein, 3- oxoacyl-[acyl-carrier-protein] reductase, and 3-oxoacyl-[acyl- carrier-protein] synthase. This subunit coordinates the binding of the six beta subunits to the enzyme complex

Pathways:
Fatty acid biosynthesis (PW002458); Fatty acid biosynthesis (ec00061)

Metabolites:
Coenzyme A; NAD; NADH; Acetyl-CoA; NADPH; NADP; malonyl-CoA; Carbon dioxide

Gene Ontology:
Function: catalytic activity; transferase activity, transferring acyl groups other than amino-acyl groups; transferase activity; acyltransferase activity; transferase activity, transferring phosphorus-containing groups; phosphotransferase activity, for other substituted phosphate groups; binding; holo-[acyl-carrier-protein] synthase activity; C-acyltransferase activity; ion binding; fatty-acyl-CoA synthase activity; cation binding; metal ion binding; oxidoreductase activity; magnesium ion binding; transferase activity, transferring acyl groups
Process: metabolic process; organic acid metabolic process; oxoacid metabolic process; carboxylic acid metabolic process; monocarboxylic acid metabolic process; biosynthetic process; fatty acid metabolic process; cellular metabolic process; fatty acid biosynthetic process; macromolecule biosynthetic process

References:
PMID 2900835, PMID 9169875, PMID 8041367, PMID 14562106, PMID 15665377, PMID 17330950, PMID 17761666, PMID 18407956